MNXR147685: L-Arabinonate hydro-lyase

Reaction: L-arabinonate = 2-dehydro-3-deoxy-D-arabinonate + H2O
Mass and charge balanced.
EC numbers: 4.2.1.25 (L-arabinonate dehydratase)

The same reaction in each source database:
- ModelSEED rxn01828 (L-Arabinonate hydro-lyase; R02522): L-Arabinonate = H2O + 2-Dehydro-3-deoxy-L-pentonate
